Organism: Mycolicibacterium fortuitum (Mycobacterium fortuitum)

Member: Bifunctional protein FolD, gene folD, UniProt Q6RX33, EC 1.5.1.5, 3.5.4.9
  (6R)-5,10-methylene-5,6,7,8-tetrahydrofolate + NADP(+) = (6R)-5,10-methenyltetrahydrofolate + NADPH [RHEA:22812]
  (6R)-5,10-methenyltetrahydrofolate + H2O = (6R)-10-formyltetrahydrofolate + H(+) [RHEA:23700]
  Evidence for the pathway: by sequence model

Pathway: tetrahydrofolate interconversion (one-carbon metabolism) in Mycolicibacterium fortuitum (Mycobacterium fortuitum).
